ZNF462 (Homo sapiens): relations recorded in Comparative Toxicogenomics Database
Gene-to-gene relations here were derived automatically, often by joining two papers through a shared chemical. They need not mean that one gene acts on the other.

ZNF462 has its expression controlled by NOG [PMID 27188386].
ZNF462 has its state changed by AQP7 [PMID 11972053, 32406909]; AQP9 [PMID 11972053, 19341753, 32406909]; AS3MT [PMID 28537708, 32406909]; CTSL [PMID 23968587, 32406909]; GSTO1 [PMID 16930657, 32406909]; PNP [PMID 12928150, 19248796, 32406909]; SLCO1B1 [PMID 16479312, 32406909].
ZNF462 is affected by 17beta-estradiol [PMID 31614463]; CGP 52608 [PMID 28238834]; Delta(9)-tetrahydrocannabinol [PMID 29691375]; FR900359 [PMID 37730182]; N(alpha)-methyl-L-tryptophan [PMID 31054353]; aflatoxin B1 [PMID 27153756]; arsenite(3-) [PMID 32406909]; atrazine [PMID 22378314]; benzo[a]pyrene [PMID 20064835, 22316170, 26001963, 27901495, 32234424]; bisphenol A [PMID 31601247]; calcitriol [PMID 16002434, 21592394, 26485663]; cisplatin [PMID 27392435]; cobalt dichloride [PMID 19320972]; cyclosporin A [PMID 20106945, 27989131]; dorsomorphin [PMID 27188386]; doxorubicin [PMID 29803840]; hydrogen peroxide [PMID 20044591]; menadione [PMID 20044591]; nickel atom [PMID 25583101]; panobinostat [PMID 26733615]; rifampicin [PMID 24552687]; rotenone [PMID 29955902]; sulforaphane [PMID 31838189]; sunitinib [PMID 31533062]; testosterone [PMID 21592394].
ZNF462 is affected by tunicamycin [PMID 22378314]; valproic acid [PMID 15901671, 23179753, 25979313, 26272509, 27188386, 28001369].
ZNF462 is in a complex with G3BP1; RORA.